Drug: Urea C13 (USP)
KEGG drug D01749
Also called: Urea (13C) (JAN); Helicosol (TN)

Properties:
Formula: CH4N2O
Exact mass: 61.0357
Mol weight: 60.06

Efficacy:
Diagnostic (Helicobacter pylori infection)

Classification:
Anatomical Therapeutic Chemical (ATC) classification > V VARIOUS > V04 DIAGNOSTIC AGENTS > V04C OTHER DIAGNOSTIC AGENTS > V04CX Other diagnostic agents > V04CX05 13C-Urea
Therapeutic category of drugs in Japan > 7  Agents not mainly for therapeutic purpose > 72  Intracorporeal diagnostic agents > 729  Miscellaneous > 7290  Miscellaneous
New drug approvals in Europe [br08329.html] > European public assessment reports (EPAR) authorised medicine

Comment:
Therapeutic category: 7290
ATC code: V04CX05
Product: D01749<JP>

Cross-references:
CAS: 58069-82-2
PubChem: 7848812
LigandBox: D01749
NIKKAJI: J722.823F
